Relations of Homo sapiens CTP(4-) in HumanCyc, through Pathway Commons
Pathway Commons derived these pairs by rule from the database's reactions. Any PMIDs belong to those reactions, and may not test the pair.

CTP(4-) is produced from ammonia.
CTP(4-) is used to produce 5-hydroxy-CTP; CDP-ribitol(2-); N-[(R)-4-phosphonatopantothenoyl]-L-cysteinate(3-) [PMID 11923312, 12906824, 15893380]; cytidine 5'-monophosphate(2-) [PMID 11923312, 12906824, 15893380].
CTP(4-) reacts with (R)-4'-phosphonatopantothenate(3-) [PMID 11923312, 12906824, 15893380]; D-ribitol 5-phosphate(2-); L-cysteine zwitterion; hydroxyl.